Antagonism, Retinoic acid receptors
Key event 2232, AOP-Wiki

Level of organisation: Molecular

Part of:
- Retinoic acid receptor antagonism during neurodevelopment leading to impaired learning and memory (AOP 533, as molecular initiating event)